Pathway figure: Schematic diagram showing the mechanism of action of NSAIDs like aspirin in inhibiting the metabolism of arachidonic acid by blockade of the cyclooxygenases (COX) pathway and the prostaglandins (PG) synthase pathway, thus suppressing PGs synthesis
Paper: Prostate Cancer and Aspirin Use: Synopsis of the Proposed Molecular Mechanisms. Nadeem Bilani, et al. Front Pharmacol. 2017;8:145. PMC5359278, Figure 1
Candidate Homo sapiens genes, from OCR of the figure and alias matching: LOX, PGD, PGF, MT-CO2, MT-CO1

Caption: Schematic diagram showing the mechanism of action of NSAIDs like aspirin in inhibiting the metabolism of arachidonic acid by blockade of the cyclooxygenases (COX) pathway and the prostaglandins (PG) synthase pathway, thus suppressing PGs synthesis. Aspirin also works by upregulating EP3, an inhibitory G-protein-coupled receptor of the prostaglandin PGE2.
